Long-chain fatty acyl-CoA
=========================

SwissLipids class SLM:000389958.
Parent class: Fatty acyl-CoAs
Formula: C22H31N7O17P3SR
SMILES: CC(C)(COP([O-])(=O)OP([O-])(=O)OC[C@H]1O[C@H]([C@H](O)[C@@H]1OP([O-])([O-])=O)n1cnc2c(N)ncnc12)[C@@H](O)C(=O)NCCC(=O)NCCSC([*])=O
ChEBI: CHEBI:83139
Lipid structures in the class: 5